LILRA2
Organism: Homo sapiens
Protein name: Leukocyte immunoglobulin-like receptor subfamily A member 2

Ligands in cell-cell communication lists:
- FCGRT (IgG receptor FcRn large subunit p51): listed by Cellinker (via LIANA)
- MOG (Myelin-oligodendrocyte glycoprotein): listed by Cellinker (via LIANA)